Pathway: urea degradation
Organism: Rhodobacter capsulatus (Rhodopseudomonas capsulata)

Class: Nitrogen metabolism

Sub-pathway: CO(2) and NH(3) from urea (urease route)
Step 1 of 1: Urease subunit gamma, gene ureA, UniProt Q9AQT6, EC 3.5.1.5
  urea + 2 H2O + H(+) = hydrogencarbonate + 2 NH4(+) [RHEA:20557]
  Location: Cytoplasm
  Evidence for the pathway: by sequence model
